SERPINB13: pathway-derived functional interactions
Reactome functional interaction network. Organism: Homo sapiens.

SERPINB13 is acted on by [expression control] USF1.
SERPINB13 is functionally linked, without direction, to [same complex, shared input] CTSK, CTSL, CTSV.